MNXR182955: Sucrose 6-phosphate fructohydrolase

Reaction: alpha-D-glucose 6-phosphate + beta-D-fructose = sucrose 6(G)-phosphate + H2O
Mass and charge balanced.
Compounds:
- alpha-D-glucose 6-phosphate (MNXM1105855; chebi:58225), C6H11O9P, charge -2, SMILES O=P([O-])([O-])OC[C@H]1O[C@H](O)[C@H](O)[C@@H](O)[C@@H]1O
- beta-D-fructose (MNXM1364098; chebi:28645), C6H12O6, charge 0, SMILES OC[C@H]1O[C@](O)(CO)[C@@H](O)[C@@H]1O
- sucrose 6(G)-phosphate (MNXM725920; chebi:91002), C12H21O14P, charge -2, SMILES O=P([O-])([O-])OC[C@H]1O[C@H](O[C@]2(CO)O[C@H](CO)[C@@H](O)[C@@H]2O)[C@H](O)[C@@H](O)[C@@H]1O
- H2O (WATER; mnx:WATER), H2O, charge 0, SMILES [H]O[H]

The same reaction in each source database:
- ModelSEED rxn39433 (Sucrose 6-phosphate fructohydrolase): H2O + Sucrose 6-phosphate = alpha-D-Glucose 6-phosphate + beta-D-Fructose
